Organism: Pseudomonas aeruginosa PAO1
Location: Unknown
General function: oxidation-reduction process
Specific function: oxidoreductase activity

Gene Ontology:
Function: oxidoreductase activity
Process: oxidation-reduction process

Protein: hypothetical protein (PA4657)